Atractyloside
Rattus norvegicus, Comparative Toxicogenomics Database, MeSH D001278

Effects on cell and tissue processes:
- Atractyloside inhibits the reaction [cilnidipine inhibits the reaction [[Iohexol affects ATP metabolic process] which results in decreased abundance of Adenosine Triphosphate]], in Kidney (PMID 36207783)
- Atractyloside promotes the reaction [[Iohexol affects ATP metabolic process] which results in decreased abundance of Adenosine Triphosphate], in Kidney (PMID 36207783)
- Atractyloside inhibits the reaction [Methylmalonic Acid results in increased cell death], in PC12 Cells (PMID 16740260)
- Atractyloside inhibits the reaction [cilnidipine inhibits the reaction [[Iohexol affects creatinine metabolic process] which results in increased abundance of Creatinine]], in Serum (PMID 36207783)
- Atractyloside promotes the reaction [[Iohexol affects creatinine metabolic process] which results in increased abundance of Creatinine], in Serum (PMID 36207783)
- Atractyloside inhibits the reaction [cilnidipine inhibits the reaction [[Iohexol results in increased detection of oxidative stress] which results in increased abundance of Malondialdehyde]], in Serum (PMID 36207783)
- Atractyloside inhibits the reaction [cilnidipine inhibits the reaction [[Iohexol results in increased detection of oxidative stress] which results in increased abundance of Reactive Oxygen Species]], in Kidney, Intracellular Space (PMID 36207783)
- Atractyloside promotes the reaction [[Iohexol results in increased detection of oxidative stress] which results in increased abundance of Malondialdehyde], in Serum (PMID 36207783)
- Atractyloside promotes the reaction [[Iohexol results in increased detection of oxidative stress] which results in increased abundance of Reactive Oxygen Species], in Kidney, Intracellular Space (PMID 36207783)
- Atractyloside results in increased negative regulation of ATP biosynthetic process, in Mesenteric Arteries, Myocytes, Smooth Muscle, Cells, Cultured (PMID 21598287)
- Atractyloside inhibits the reaction [Norepinephrine results in increased positive regulation of artery smooth muscle contraction], in Mesenteric Arteries, Myocytes, Smooth Muscle, Cells, Cultured (PMID 21598287)
- Atractyloside results in increased positive regulation of membrane hyperpolarization, in Mesenteric Arteries, Myocytes, Smooth Muscle, Cells, Cultured, Cell Membrane (PMID 21598287)
- Ascorbic Acid inhibits the reaction [spermine nitric oxide complex inhibits the reaction [Atractyloside results in increased positive regulation of mitochondrial depolarization]], in Myocytes, Cardiac, Cells, Cultured (PMID 22226756)
- Atractyloside results in increased positive regulation of mitochondrial depolarization, in Myocytes, Cardiac, Cells, Cultured (PMID 22226756)
- Atractyloside results in increased positive regulation of mitochondrial depolarization, in Mesenteric Arteries, Myocytes, Smooth Muscle, Cells, Cultured, Mitochondria (PMID 21598287)
- Cyclosporine inhibits the reaction [Atractyloside results in increased positive regulation of mitochondrial depolarization], in Myocytes, Cardiac, Cells, Cultured (PMID 22226756)
- Ethylmaleimide inhibits the reaction [spermine nitric oxide complex inhibits the reaction [Atractyloside results in increased positive regulation of mitochondrial depolarization]], in Myocytes, Cardiac, Cells, Cultured (PMID 22226756)
- spermine nitric oxide complex inhibits the reaction [Atractyloside results in increased positive regulation of mitochondrial depolarization], in Myocytes, Cardiac, Cells, Cultured (PMID 22226756)
- Ascorbic Acid inhibits the reaction [spermine nitric oxide complex inhibits the reaction [Atractyloside results in increased positive regulation of mitochondrial membrane permeability]], in Myocytes, Cardiac, Cells, Cultured (PMID 22226756)
- Atractyloside results in increased positive regulation of mitochondrial membrane permeability, in Myocytes, Cardiac, Cells, Cultured (PMID 22226756)
- Atractyloside results in increased positive regulation of mitochondrial membrane permeability, in Mesenteric Arteries, Myocytes, Smooth Muscle, Cells, Cultured, Mitochondria (PMID 21598287)
- Cyclosporine inhibits the reaction [Atractyloside results in increased positive regulation of mitochondrial membrane permeability], in Myocytes, Cardiac, Cells, Cultured (PMID 22226756)
- Ethylmaleimide inhibits the reaction [spermine nitric oxide complex inhibits the reaction [Atractyloside results in increased positive regulation of mitochondrial membrane permeability]], in Myocytes, Cardiac, Cells, Cultured (PMID 22226756)
- spermine nitric oxide complex inhibits the reaction [Atractyloside results in increased positive regulation of mitochondrial membrane permeability], in Myocytes, Cardiac, Cells, Cultured (PMID 22226756)
- Atractyloside inhibits the reaction [cilnidipine inhibits the reaction [Iohexol affects regulation of mitochondrial membrane potential]], in Kidney, Mitochondria (PMID 36207783)
- Atractyloside inhibits the reaction [Iohexol affects regulation of mitochondrial membrane potential], in Kidney, Mitochondria (PMID 36207783)
- Atractyloside inhibits the reaction [cilnidipine inhibits the reaction [Iohexol results in decreased superoxide dismutase activity]], in Serum (PMID 36207783)
